MNXR165420: protein-serine epimerase

Reaction: L-seryl-[protein] = D-seryl-[protein]
Not balanced or not checked.
Compounds:
- L-seryl-[protein] (MNXM1091328; rheaG:9863)
- D-seryl-[protein] (MNXM1091329; rheaG:9864)
EC numbers: 5.1.1.16 (protein-serine epimerase)

The same reaction in each source database:
- Rhea 10660: L-seryl-[protein] = D-seryl-[protein]
